Organism: Homo sapiens

Regulation collected from pathway and interaction resources:
AKT1 (RAC-alpha serine/threonine-protein kinase) activates [this complex] [SPIKE; PMID 15574337, 18319725]

Intercellular roles and location: intracellular

Target: MDM2+TP53
Identifier: complex of P04637_Q00987